n-Octane: biotransformation pathway (enviPath, EAWAG-BBD)

n-Octane is used in organic syntheses, calibrations, and azeotropic distillations and is a common component of gasoline and other petroleum products. The engine fuel antiknocking properties of an isomer of n-octane (2,2,4-trimethylpentane or isooctane) are used as a comparative standard in the Octane Rating System. Many microorganisms, including several Pseudomonads, are able to use linear alkanes as their sole source of carbon and energy ([http://www.ncbi.nlm.nih.gov/pubmed/7532480|Beilen et al., 1994]). The OCT-plasmid of Pseudomonas oleovorans contains two operons, alkBFGHJKL and alkST, which encode all proteins necessary for the degradation of n-octane and other five- to twelve-carbon linear alkanes ([http://www.ncbi.nlm.nih.gov/pubmed/7532480|Beilen et al., 1994]). Branched isomers, such as isooctane, are less susceptible to biodegradation than n-octane ([http://www.ncbi.nlm.nih.gov/pubmed/539824|Schaeffer et al., 1979]). The conversion of n-octane to 1-octanol is catalyzed by a group of proteins collectively referred to as the "alkane hydroxylase system." It has three main components: alkane 1-monooxygenase, and the two soluble proteins rubredoxin, and rubredoxin reductase. Rubredoxin reductase transfers electrons from NADH to rubredoxin. This protein then passes electrons to alkane 1-monoxygenase, an enzyme localized in the cytoplasmic membrane. The final product of this pathway, octanoyl-CoA, enters the beta-oxidation cycle and is used as both a carbon and energy source ([http://www.ncbi.nlm.nih.gov/pubmed/7532480|Beilen et al., 1994]). The alkyl hydroperoxide reductase enzyme system of Salmonella choleraesuis (formerly S. typhimurium) is composed of two enzymes (AhpC and AhpF) which reduce organic hydroperoxides and hydrogen peroxide ([http://www.ncbi.nlm.nih.gov/pubmed/8555199|Poole 1996]. Homologs of these enzymes are found in a variety of Gram-positive and Gram-negative species.